# Type II fatty acid synthesis

Organism: Homo sapiens
Source: MitoCarta3.0 (Rath et al. 2021, PMID:33174596)

Members (9):
- CBR4 (carbonyl reductase 4): (matrix)
- NDUFAB1 (NADH:ubiquinone oxidoreductase subunit AB1): (inner membrane)
- HTD2 (hydroxyacyl-thioester dehydratase type 2): (matrix)
- HSD17B8 (hydroxysteroid 17-beta dehydrogenase 8): (matrix)
- ACSF3 (acyl-CoA synthetase family member 3): (matrix)
- MECR (mitochondrial trans-2-enoyl-CoA reductase): (matrix)
- OXSM (3-oxoacyl-ACP synthase, mitochondrial): (matrix)
- MCAT (malonyl-CoA-acyl carrier protein transacylase): (matrix)
- ACACA (acetyl-CoA carboxylase alpha): (matrix)

Parent terms: is a Lipid metabolism
